Pathway figure: Acetaminophen-induced S-nitrosylation and S-sulfenylation signalling in 3D cultured hepatocarcinoma cell spheroids
Paper: Acetaminophen-induced S-nitrosylation and S-sulfenylation signalling in 3D cultured hepatocarcinoma cell spheroids †Electronic supplementary information (ESI) available: Supplementary data in the form of a pdf file and an Excel table are available free of charge at the publisher's site. ‘Supplementary Figures.pdf’ contains additional figures and detailed figure descriptions. Supplementary Table S1.xlsx contains 5 tables presenting detailed protein expression data. Table A – ‘Protein expression’ contains a list of all proteins identified/quantified in label-free proteomics experiments; Table B – ‘IPA analysis’ contains the results of the pathway analysis of differentially regulated proteins under APAP treatment; Table C – ‘SNO/SOH proteome’ contains the list of all unique, iodoTMT-containing peptides quantified in min. 2 biological replicates. Table D – ‘RedoxDB + dbSNO’ is a summary of the comparative analysis of all identified SNO/SOH proteins and sites with information deposited in publicly available repositories of cysteine modifications – RedoxDB and dbSNO. Table E – ‘_extended’ is an extended version of  from the main manuscript. See DOI: 10.1039/c5tx00469a . Katarzyna Wojdyla, et al. Toxicol Res (Camb). 2016 May 1;5(3):905-920. PMC6072433, F6
Candidate Homo sapiens genes, from OCR of the figure and alias matching: CYP2E1, CTNNB1, DNAJC1

Caption: . Summary of molecular pathways affected by APAP treatment (5 mg APAP per mg cellular protein for 48 h) observed using label free proteomics and SNO/SOH TMT. Detoxification of NAPQI leads to depletion of GSH and accumulation of endogenous RNS and ROS that contribute to generation of modified proteins. In response, cells activate pathways that lead to decreased protein synthesis and increased production of reducing power via the pentose phosphate pathway.
